tempol
organism not stated, Comparative Toxicogenomics Database, MeSH C001803

Interactions in context:
- tempol inhibits the reaction [[Hypoxanthine co-treated with XDH protein] results in increased reduction of Nitroblue Tetrazolium] (PMID 9630350)

Effects on cell and tissue processes:
- iberiotoxin inhibits the reaction [[tempol co-treated with KCNMA1 protein] results in increased monoatomic ion transport], in HEK293 Cells (PMID 16216988)
- [tempol co-treated with KCNMA1 protein] results in increased monoatomic ion transport, in HEK293 Cells (PMID 16216988)
